Ortholog: E3 ubiquitin-protein ligase linker protein MMS1
KEGG ortholog K26123
Symbol: MMS1

Functional classification:
KEGG Orthology (KO) > Brite Hierarchies > Protein families: genetic information processing > Ubiquitin system
KEGG Orthology (KO) > Brite Hierarchies > Protein families: genetic information processing > DNA repair and recombination proteins
Ubiquitin system > Ubiquitin ligases (E3) > Multi subunit type E3 > Cul8 complex > Adaptor protein
DNA repair and recombination proteins > Eukaryotic type > DSBR (double strand breaks repair) > HR (homologous recombination) > Other HR factors

Genes in model organisms:
Saccharomyces cerevisiae (budding yeast): MMS1

References:
Hryciw T et al. MMS1 protects against replication-dependent DNA damage in Saccharomyces cerevisiae. Mol Genet Genomics 266:848-57 (2002) doi:10.1007/s00438-001-0605-x
